DOT1 (SGD:S000002848)
GO-CAM causal activity model. Organism: Saccharomyces cerevisiae S288C.

Annotated activities:
- DOT1 has histone H3K79 methyltransferase activity [direct assay, mutant phenotype: PMID 12080090, PMID 18158898]
- DOT1 acts in DNA damage tolerance [genetic interaction: PMID 17267293]
- DOT1 acts in nucleotide-excision repair [genetic interaction, mutant phenotype: PMID 17267293]
- DOT1 acts in DNA damage checkpoint signaling [genetic interaction, mutant phenotype: PMID 17267293]
- DOT1 acts in nucleosome assembly [direct assay: PMID 29339748]
- DOT1 acts in negative regulation of heterochromatin formation [mutant phenotype: PMID 26587833]
- DOT1 acts in mitotic intra-S DNA damage checkpoint signaling [mutant phenotype: PMID 16166626]
- DOT1 acts in ribophagy (part of cellular response to oxidative stress) [mutant phenotype: PMID 43003094]
- DOT1 acts in global genome nucleotide-excision repair [mutant phenotype: PMID 21460225]
- DOT1 acts in mitotic G1 DNA damage checkpoint signaling [mutant phenotype: PMID 16166626]
- DOT1 acts in recombinational repair [genetic interaction, mutant phenotype: PMID 17267293]
- DOT1 acts in meiotic recombination checkpoint signaling [genetic interaction: PMID 11029058]
- DOT1 acts in subtelomeric heterochromatin formation [mutant phenotype: PMID 11029058, PMID 26587833]
- DOT1 has protein-lysine N-methyltransferase activity; part of cellular response to nitrogen starvation; part of ribophagy; primary input RPL12A [mutant phenotype: PMID 43003094]
- DOT1 has protein-lysine N-methyltransferase activity; part of cellular response to nitrogen starvation; part of ribophagy; primary input RPL12B [mutant phenotype: PMID 43003094]
- DOT1 has protein-lysine N-methyltransferase activity; primary input RPL12A [direct assay: PMID 43003094]
- DOT1 has protein-lysine N-methyltransferase activity; primary input RPL12B [direct assay: PMID 43003094]
Other statements:
- DOT1 (located in nucleus) [direct assay: PMID 11029058]